A drug group

Class
  Antibacterial
  DG01787  Sulfonamide antibacterial
  DG01785  Intermediate-acting sulfonamide

Name of this drug group: Sulfadiazine
KEGG drug group DG00599

Members
  D00587  Sulfadiazine (JAN/USP/INN)  <US>
  D05949  Sulfadiazine sodium (USP)
  D00433  Sulfadiazine, silver (USP); Sulfadiazine silver (JP18)  <JP/US>

Comment
  ATC code: J01EC02
